epor (ZFIN:ZDB-GENE-071116-1)
GO-CAM causal activity model. Organism: Danio rerio.

Annotated activities:
- epor acts causally upstream of or within hemopoiesis [mutant phenotype: PMID 17579187]
- epor acts causally upstream of or within pronephros development [mutant phenotype: PMID 29203238]